Polyol pathway
Organism: Pan troglodytes. WikiPathways WP936.
This pathway was inferred from Homo sapiens pathway WP690(r29659)] with a 100% conversion rate.
Classified as: polyol pathway

When glucose is unused, it is metabolized via the polyol pathway. This pathway consists of two main enzymatic steps. First, glucose is reduced to sorbitol by aldose reductase. In this step, NADPH is oxidized to NADP+. The next step is the oxidation of sorbitol to D-fructose by sorbitol dehydrogenase.
Fructose can then be phosphorylated by fructokinase and subsequently be metabolized via dihydroxyacetone phosphate or glyceraldehyde to D-glyceraldehyde 3-phosphate, which can be used as a substrate in the process of glycolysis.
The sorbitol pathway plays a role in diabetic renal complications because aldose reductase metabolizes the excess of glucose to toxic metabolites that induce hyperfiltration and glomerular dysfunction.

How the pathway is wired (the order is not curated; it follows the arrows of the diagram):
1. D-Glucose -> Sorbitol (promoted by AKR1B1)
2. D-Glucose -> glycolysis (dashed line)
3. Sorbitol -> D-Fructose (promoted by SORD)
4. D-Fructose -> Fructose 1-phosphate (promoted by KHK)
5. Fructose 1-phosphate -> Dihydroxyacetone phosphate
6. Fructose 1-phosphate -> Glyceraldehyde (promoted by ALDOB)
7. Dihydroxyacetone phosphate -> D-Glyceraldehyde 3-phosphate
8. D-Glyceraldehyde 3-phosphate -> glycolysis (dashed line)
9. Glyceraldehyde -> D-Glyceraldehyde 3-phosphate

Members (4): KHK, ALDOB, AKR1B1, SORD

Compounds: Sorbitol, D-Glucose, D-Fructose, Dihydroxyacetone phosphate, Glyceraldehyde, Fructose 1-phosphate, D-Glyceraldehyde 3-phosphate

References:
- Dunlop M (2000) Aldose reductase and the role of the polyol pathway in diabetic nephropathy. Kidney Int Suppl. PMID 10997684
- Tolan DR (1995) Molecular basis of hereditary fructose intolerance: mutations and polymorphisms in the human aldolase B gene. Hum Mutat. PMID 8535439
- Brownlee M (2001) Biochemistry and molecular cell biology of diabetic complications. Nature. PMID 11742414